Organism: Escherichia coli O81 (strain ED1a)

Sub-pathway: L-threonine from L-aspartate
Step 4 of 5: Homoserine kinase, gene thrB (ECED1_0002), UniProt B7N2U2, EC 2.7.1.39
  L-homoserine + ATP = O-phospho-L-homoserine + ADP + H(+) [RHEA:13985]
  Location: Cytoplasm
  Function: Catalyzes the ATP-dependent phosphorylation of L-homoserine to L-homoserine phosphate.
  Evidence for the pathway: by sequence model

Pathway: L-threonine biosynthesis (amino-acid biosynthesis) in Escherichia coli O81 (strain ED1a).
